arabinosyltransferase A
KEGG ortholog K11385
Symbol: embA
EC: 2.4.2.-

## Pathways
  Arabinogalactan biosynthesis - Mycobacterium (map00572)

## Functional classification
  KEGG Orthology (KO) > Brite Hierarchies > Protein families: metabolism > Glycosyltransferases
  Glycosyltransferases > Polysaccharide > Bacterial polysaccharide (excluding LPS)

## Genes in model organisms
  Mycobacterium tuberculosis H37Rv: embA

## Cross-references
  GO: 0052636

## References
  Telenti A et al. The emb operon, a gene cluster of Mycobacterium tuberculosis involved in resistance to ethambutol. Nat Med 3:567-70 (1997) PMID:9142129
